Heat shock protein 90 (HSP90A) function by arginine methylation of protein arginine methyltransferase 5 (PRMT5) via the N‐myc downstream‐regulated gene 2 (NDRG2)/protein phosphatase 2A (PP2A) complex (NDRG2/PP2A)
Pathophysiological significance of N‐myc downstream‐regulated gene 2 in cancer development through protein phosphatase 2A phosphorylation regulation. Kazuhiro Morishita, et al. Cancer Sci. 2021 Jan;112(1):22-30. PMC7780046, F4

Regulation of heat shock protein 90 (HSP90A) function by arginine methylation of protein arginine methyltransferase 5 (PRMT5) via the N‐myc downstream‐regulated gene 2 (NDRG2)/protein phosphatase 2A (PP2A) complex (NDRG2/PP2A). Heat shock protein (HSP) 90, an ATP‐dependent molecular chaperone, is essential for oncogenic transformation through supporting a wide variety of activated oncoproteins, kinases, transcription factors and others. Although the activity of HSP90 is regulated by many protein modifications such as phosphorylation and acetylation, we first reported a mechanism for the activity regulation of HSP90 by arginine methylation through PRMT5. Moreover, the NDRG2/PP2A complex regulates the arginine methyltransferase activity of PRMT5 by its phosphorylation status. (A) In normal cells, the NDRG2/PP2A complex dephosphorylates PRMT5 and unphosphorylated PRMT5 is mainly localized to the nucleus and leads to arginine methylation of histones; however, cytoplasmic PRMT5 cannot catalyze the arginine residues in HSP90. (B) In adult T‐cell leukemia/lymphoma (ATLL) or other cancer cells with low expression of NDRG2, PRMT5 is mainly localized in the cytoplasm and is highly phosphorylated by the downregulation of NDRG2, and induces the methylation of HSP90A arginine residues, leading to the enhancement of its chaperone activity (AHA1 and p23) and stabilization of client proteins, including AKT, NF‐κB essential modulator (NEMO) or others, contributing to enhanced cell growth and anti‐apoptosis. In the right half of the figure, knocking down PRMT5 expression in NDRG2‐deficient tumors induces cell apoptosis via the reduction of HSP90A function and the degradation of client proteins via activation of the ubiquitin‐proteasome pathway, suggesting that enzymatic inhibition of PRMT5 is a potential therapeutic target because it causes synthetic lethality in NDRG2‐deficient cancer or ATLL cells. This figure has been adapted from reference with permission

Possible Mus musculus genes, matched automatically to the figure's text: Ndrg2, Prmt5, am
